# Tetracenomycin F1 methylester
KEGG compound C12373

## Properties
* Formula: C21H16O7
* Exact mass: 380.0896
* Mol weight: 380.35

## Reactions
* Tetracenomycin F1 <=> Tetracenomycin F1 methylester (R06706)

## Pathways
* Biosynthesis of type II polyketide products (map01057)

## Classification
* Lipids > PK  Polyketides > PK13 Aromatic polyketides > PK1312 Other aromatic polyketides

## Cross-references
* PubChem: 582763
* ChEBI: 32206
* J-GLOBAL: J2.781.950H
